Alkaloid biosynthesis: steps and enzymes across species (part 2 of 2)

Class: Alkaloid biosynthesis. Curated in 48 organisms.

- O-methyltransferase 16 (EC 2.1.1.-), 1 protein: dopamine + S-adenosyl-L-methionine = 4-methoxytyramine + S-adenosyl-L-homocysteine + H(+)
- O-methyltransferase 5 (EC 2.1.1.-), 1 protein: dopamine + S-adenosyl-L-methionine = 3-methoxytyramine + S-adenosyl-L-homocysteine + H(+); 3,4-dihydroxy-5-methoxyphenethylamine + S-adenosyl-L-methionine = 4-hydroxy-3,5-dimethoxyphenethylamine + S-adenosyl-L-homocysteine + H(+)
- L-tyrosine/L-DOPA decarboxylase 2 (EC 4.1.1.25, 4.1.1.28), 1 protein: L-tyrosine + H(+) = tyramine + CO2; L-dopa + H(+) = dopamine + CO2
- Noroxomaritidine synthase (EC 1.14.19.50), 1 protein: 4'-O-methylnorbelladine + reduced [NADPH--hemoprotein reductase] + O2 = (10bS,4aR)-noroxomaritidine + oxidized [NADPH--hemoprotein reductase] + 2 H2O + H(+); 4'-O-methylnorbelladine + reduced [NADPH--hemoprotein reductase] + O2 = (10bR,4aS)-noroxomaritidine + oxidized [NADPH--hemoprotein reductase] + 2 H2O + H(+)
- Noroxomaritidine synthase 3 (EC 1.14.19.50), 1 protein: 4'-O-methylnorbelladine + reduced [NADPH--hemoprotein reductase] + O2 = (10bR,4aS)-noroxomaritidine + oxidized [NADPH--hemoprotein reductase] + 2 H2O + H(+); 4'-O-methylnorbelladine + reduced [NADPH--hemoprotein reductase] + O2 = (10bS,4aR)-noroxomaritidine + oxidized [NADPH--hemoprotein reductase] + 2 H2O + H(+)
- Norbelladine 4'-O-methyltransferase 2 (EC 2.1.1.336), 1 protein: norbelladine + S-adenosyl-L-methionine = 4'-O-methylnorbelladine + S-adenosyl-L-homocysteine + H(+)
- Norbelladine 4'-O-methyltransferase 3 (EC 2.1.1.336), 1 protein: norbelladine + S-adenosyl-L-methionine = 4'-O-methylnorbelladine + S-adenosyl-L-homocysteine + H(+)
- Norbelladine 4'-O-methyltransferase 4 (EC 2.1.1.336), 1 protein: norbelladine + S-adenosyl-L-methionine = 4'-O-methylnorbelladine + S-adenosyl-L-homocysteine + H(+)
- Norbelladine 4'-O-methyltransferase 5 (EC 2.1.1.336), 1 protein: norbelladine + S-adenosyl-L-methionine = 4'-O-methylnorbelladine + S-adenosyl-L-homocysteine + H(+)
- Ipecoside beta-D-glucosidase IpeGLU1 (EC 3.2.1.220, 3.2.1.105), 1 protein: deacetylipecoside + H2O = deacetylipecoside aglycone + D-glucose; deacetylisoipecoside + H2O = deacetylisoipecoside aglycone + D-glucose; 6-O-methyldeacetylipecoside + H2O = 6-O-methyldeacetylipecoside aglycone + D-glucose; 6-O-methyldeacetylisoipecoside + H2O = 6-O-methyldeacetylisoipecoside aglycone + D-glucose; ipecoside + H2O = ipecoside aglycone + D-glucose; 3alpha(S)-strictosidine + H2O = strictosidine aglycone + D-glucose
- Ipecac alkaloid beta-glucosidase 2 (EC 3.2.1.-), 1 protein: deacetylipecoside + H2O = deacetylipecoside aglycone + D-glucose; deacetylisoipecoside + H2O = deacetylisoipecoside aglycone + D-glucose
- Ipecac alkaloid beta-glucosidase 3 (EC 3.2.1.-), 1 protein: deacetylipecoside + H2O = deacetylipecoside aglycone + D-glucose; deacetylisoipecoside + H2O = deacetylisoipecoside aglycone + D-glucose
- Ipecac alkaloid beta-glucosidase 9 (EC 3.2.1.-), 1 protein: deacetylipecoside + H2O = deacetylipecoside aglycone + D-glucose; deacetylisoipecoside + H2O = deacetylisoipecoside aglycone + D-glucose
- Cephaeline 6'-O-methyltransferase CiOMT (EC 2.1.1.396, 2.1.1.395), 1 protein: 7'-O-demethylcephaeline + S-adenosyl-L-methionine = cephaeline + S-adenosyl-L-homocysteine + H(+); cephaeline + S-adenosyl-L-methionine = emetine + S-adenosyl-L-homocysteine + H(+)
- Cephaeline 6'-O-methyltransferase IpeOMT1 (EC 2.1.1.396, 2.1.1.128, 2.1.1.-), 1 protein: cephaeline + S-adenosyl-L-methionine = emetine + S-adenosyl-L-homocysteine + H(+); deacetylisoipecoside + S-adenosyl-L-methionine = 6-O-methyldeacetylisoipecoside + S-adenosyl-L-homocysteine + H(+); 7-O-methyldeacetylisoipecoside + S-adenosyl-L-methionine = 6,7-O,O-dimethyldeacetylisoipecoside + S-adenosyl-L-homocysteine + H(+); norcoclaurine + S-adenosyl-L-methionine = coclaurine + S-adenosyl-L-homocysteine + H(+); (S)-norprotosinomenine + S-adenosyl-L-methionine = (S)-6-O-methylnorprotosinomenine + S-adenosyl-L-homocysteine + H(+); (R)-norprotosinomenine + S-adenosyl-L-methionine = (R)-6-O-methylnorprotosinomenine + S-adenosyl-L-homocysteine + H(+)
- 7'-O-demethylcephaeline 7'-O-methyltransferase IpeOMT2 (EC 2.1.1.395, 2.1.1.128, 2.1.1.-), 1 protein: 7'-O-demethylcephaeline + S-adenosyl-L-methionine = cephaeline + S-adenosyl-L-homocysteine + H(+); deacetylisoipecoside + S-adenosyl-L-methionine = 6-O-methyldeacetylisoipecoside + S-adenosyl-L-homocysteine + H(+); deacetylisoipecoside + S-adenosyl-L-methionine = 7-O-methyldeacetylisoipecoside + S-adenosyl-L-homocysteine + H(+); norcoclaurine + S-adenosyl-L-methionine = coclaurine + S-adenosyl-L-homocysteine + H(+); oripavine + S-adenosyl-L-methionine = thebaine + S-adenosyl-L-homocysteine + H(+)
- 3-O-methylredipecamine 2-O-methyltransferase IpeOMT3 (EC 2.1.1.-), 1 protein: (S)-reticuline + S-adenosyl-L-methionine = (S)-laudanine + S-adenosyl-L-homocysteine + H(+)
- 3,7-dimethylxanthine N-methyltransferase CkTbS (EC 2.1.1.159), 1 protein: 7-methylxanthine + S-adenosyl-L-methionine = theobromine + S-adenosyl-L-homocysteine + H(+)
- 1,3,7-trimethyluric acid N-methyltransferase CkTcS (EC 2.1.1.-), 1 protein: 1,3,7-trimethylurate + S-adenosyl-L-methionine = theacrine + S-adenosyl-L-homocysteine + H(+)
- Pavine N-methyltransferase (EC 2.1.1.300), 1 protein: (+-)-pavine + S-adenosyl-L-methionine = N-methylpavine + S-adenosyl-L-homocysteine + H(+); (S)-reticuline + S-adenosyl-L-methionine = (S)-tembetarine + S-adenosyl-L-homocysteine + H(+); (S)-stylopine + S-adenosyl-L-methionine = (S)-cis-N-methylstylopine + S-adenosyl-L-homocysteine; (S)-scoulerine + S-adenosyl-L-methionine = (S)-cis-N-methylscoulerine + S-adenosyl-L-homocysteine; (S)-tetrahydropapaverine + S-adenosyl-L-methionine = (S)-N-methyltetrahydropapaverine + S-adenosyl-L-homocysteine + H(+); (S)-tetrahydropalmatine + S-adenosyl-L-methionine = (S)-cis-N-methyltetrahydropalmatine + S-adenosyl-L-homocysteine
- (S)-coclaurine N-methyltransferase (EC 2.1.1.140), 1 protein: norreticuline + S-adenosyl-L-methionine = reticuline + S-adenosyl-L-homocysteine + H(+); (S)-coclaurine + S-adenosyl-L-methionine = (S)-N-methylcoclaurine + S-adenosyl-L-homocysteine + H(+); heliamine + S-adenosyl-L-methionine = N-methylheliamine + S-adenosyl-L-homocysteine + H(+)
- Aurantioclavine synthase cnsA (EC 1.-.-.-), 1 protein
- L-tryptophan decarboxylase cnsB (EC 4.1.1.105), 1 protein: L-tryptophan + H(+) = tryptamine + CO2
- Cytochrome P450 monooxygenase cnsC (EC 1.-.-.-), 1 protein
- Catalase cnsD (EC 1.11.-.-), 1 protein
- O-methyltransferase cnsE (EC 2.1.1.-), 1 protein
- Tryptophan dimethylallyltransferase cnsF (EC 2.5.1.34), 1 protein: dimethylallyl diphosphate + L-tryptophan = 4-(3-methylbut-2-enyl)-L-tryptophan + diphosphate
- Acyl-CoA ligase cnsG (EC 6.2.1.-), 1 protein
- Serine hydrolase cnsH (EC 3.1.-.-), 1 protein
- Highly reducing polyketide synthase cnsI (EC 2.3.1.-), 1 protein
- Dioxygenase cnsJ (EC 1.14.11.-), 1 protein
- Communesin N16 acyltransferase cnsK (EC 2.3.1.-), 1 protein
- Alpha-ketoglutarate-dependent dioxygenase cnsM (EC 1.14.11.-), 1 protein
- Alpha-ketoglutarate-dependent dioxygenase cnsP (EC 1.14.11.-), 1 protein
- Coronaridine synthase (EC 5.5.1.-), 1 protein: dehydrosecodine = (-)-16-carbomethoxycleaviminium
- Dihydroprecondylocarpine acetate synthase 1 (EC 1.3.1.128), 1 protein: dihydroprecondylocarpine acetate + NADP(+) = precondylocarpine acetate + NADPH + H(+); (-)-16-carbomethoxycleaviminium + NADPH + H(+) = (-)-coronaridine + NADP(+); dehydrosecodine + NADPH + H(+) = (-)-vincadifformine + NADP(+)
- Dihydroprecondylocarpine acetate synthase 2 (EC 1.3.1.128), 1 protein: dihydroprecondylocarpine acetate + NADP(+) = precondylocarpine acetate + NADPH + H(+); (-)-16-carbomethoxycleaviminium + NADPH + H(+) = (-)-coronaridine + NADP(+); dehydrosecodine + NADPH + H(+) = (-)-vincadifformine + NADP(+)
- Ibogamine 10-hydroxylase (EC 5.2.1.-), 1 protein: (-)-coronaridine + reduced [NADPH--hemoprotein reductase] + O2 = (-)-10-hydroxycoronaridine + oxidized [NADPH--hemoprotein reductase] + H2O + H(+); (-)-ibogamine + reduced [NADPH--hemoprotein reductase] + O2 = noribogaine + oxidized [NADPH--hemoprotein reductase] + H2O + H(+)
- Noribogaine 10-O-methyltransferase (EC 2.1.1.-), 1 protein: (-)-10-hydroxycoronaridine + S-adenosyl-L-methionine = (-)-voacangine + S-adenosyl-L-homocysteine + H(+); noribogaine + S-adenosyl-L-methionine = (-)-ibogaine + S-adenosyl-L-homocysteine + H(+)
- Precondylocarpine acetate synthase 1 (EC 1.21.3.11), 1 protein: O-acetyl-15alpha-stemmadenine + O2 = precondylocarpine acetate + H2O2
- Precondylocarpine acetate synthase 2 (EC 1.21.3.11), 1 protein: O-acetyl-15alpha-stemmadenine + O2 = precondylocarpine acetate + H2O2
- Precondylocarpine acetate synthase 3 (EC 1.21.3.11), 1 protein: O-acetyl-15alpha-stemmadenine + O2 = precondylocarpine acetate + H2O2
- Polyneudridine aldehyde esterase-like 1 (EC 3.1.1.-), 1 protein: (-)-voacangine + H2O = de-ester-(-)-voacangine + methanol + H(+); (-)-coronaridine + H2O = de-ester-(-)-coronaridene + methanol + H(+)
- Polyneudridine aldehyde esterase-like 2 (EC 3.1.1.-), 1 protein: (-)-voacangine + H2O = de-ester-(-)-voacangine + methanol + H(+); (-)-coronaridine + H2O = de-ester-(-)-coronaridene + methanol + H(+)
- Polyneudridine aldehyde esterase-like 3 (EC 3.1.1.-), 1 protein: (-)-voacangine + H2O = de-ester-(-)-voacangine + methanol + H(+); (-)-coronaridine + H2O = de-ester-(-)-coronaridene + methanol + H(+)
- Non-canonical nonribosomal peptide synthetase cpsA (EC 1.2.1.-), 1 protein: L-valine + NADPH + ATP + H(+) = L-valinal + AMP + diphosphate + NADP(+); L-tryptophan + NADPH + ATP + H(+) = L-tryptophanal + AMP + diphosphate + NADP(+)
- NmrA-like family domain-containing oxidoreductase cpsB (EC 1.3.1.-), 1 protein: didehydrocampesine A + 2 AH2 = campesine A + 2 A
- Cytochrome P450 monooxygenase cpsC (EC 1.-.-.-), 1 protein: campesine D + reduced [NADPH--hemoprotein reductase] + O2 = campesine G + oxidized [NADPH--hemoprotein reductase] + 2 H2O + H(+)
- Cytochrome P450 monooxygenase cpsD (EC 1.-.-.-), 1 protein: campesine B + campesine C + reduced [NADPH--hemoprotein reductase] + O2 = campesine D + oxidized [NADPH--hemoprotein reductase] + 2 H2O + 2 H(+); 2 campesine B + reduced [NADPH--hemoprotein reductase] + O2 = campesine F + oxidized [NADPH--hemoprotein reductase] + 2 H2O + H(+); campesine C + campesine A + reduced [NADPH--hemoprotein reductase] + O2 = campesine E + oxidized [NADPH--hemoprotein reductase] + 2 H2O + 2 H(+)
- O-acetyltransferase cpsE (EC 2.3.1.-), 1 protein: campesine A + acetyl-CoA = campesine C + CoA
- Methyltransferase cpsF (EC 2.1.1.-), 1 protein: campesine A + S-adenosyl-L-methionine = campesine B + S-adenosyl-L-homocysteine + H(+)
- Reverse prenyltransferase criA (EC 2.5.1.-), 1 protein: cyclo(L-tryptophyl-L-alanyl) + dimethylallyl diphosphate = preechinulin + diphosphate
- Nonribosomal peptide synthetase criC (EC 6.3.2.-), 1 protein: L-tryptophan + L-alanine + 2 ATP = cyclo(L-tryptophyl-L-alanyl) + 2 ADP + 2 phosphate + 2 H(+)
- Cytochrome P450 monooxygenase criE (EC 1.-.-.-), 1 protein: preechinulin + reduced [NADPH--hemoprotein reductase] + O2 = neoechinulin A + oxidized [NADPH--hemoprotein reductase] + 2 H2O + H(+)
- Prenyltransferase criF (EC 2.5.1.-), 1 protein: preechinulin + dimethylallyl diphosphate = tardioxopiperazine B + diphosphate; preechinulin + dimethylallyl diphosphate = tardioxopiperazine A + diphosphate; tardioxopiperazine A + dimethylallyl diphosphate = echinulin + diphosphate; tardioxopiperazine A + dimethylallyl diphosphate = variecolorin L + diphosphate; neoechinulin A + dimethylallyl diphosphate = variecolorin G + diphosphate; neoechinulin A + dimethylallyl diphosphate = isoechinulin A + diphosphate; isoechinulin A + dimethylallyl diphosphate = dehydroechinulin + diphosphate; neoechinulin B + dimethylallyl diphosphate = isoechinulin B + diphosphate
- 3,7-dimethylxanthine N-methyltransferase (EC 2.1.1.160), 1 protein: theobromine + S-adenosyl-L-methionine = caffeine + S-adenosyl-L-homocysteine + H(+); 1,7-dimethylxanthine + S-adenosyl-L-methionine = caffeine + S-adenosyl-L-homocysteine + H(+); 7-methylxanthine + S-adenosyl-L-methionine = theobromine + S-adenosyl-L-homocysteine + H(+)
- Probable caffeine synthase MTL (EC 2.1.1.-), 1 protein
- Probable caffeine synthase MTL1 (EC 2.1.1.-), 1 protein
- Probable caffeine synthase MTL2 (EC 2.1.1.-), 1 protein
- Probable caffeine synthase 3 (EC 2.1.1.-), 1 protein
- 3,7-dimethylxanthine N-methyltransferase 1 (EC 2.1.1.160), 1 protein: theobromine + S-adenosyl-L-methionine = caffeine + S-adenosyl-L-homocysteine + H(+); 1,7-dimethylxanthine + S-adenosyl-L-methionine = caffeine + S-adenosyl-L-homocysteine + H(+); 7-methylxanthine + S-adenosyl-L-methionine = theobromine + S-adenosyl-L-homocysteine + H(+)
- 3,7-dimethylxanthine N-methyltransferase 2 (EC 2.1.1.160), 1 protein: 7-methylxanthine + S-adenosyl-L-methionine = theobromine + S-adenosyl-L-homocysteine + H(+); theobromine + S-adenosyl-L-methionine = caffeine + S-adenosyl-L-homocysteine + H(+); 1,7-dimethylxanthine + S-adenosyl-L-methionine = caffeine + S-adenosyl-L-homocysteine + H(+)
- Probable caffeine synthase MTL3 (EC 2.1.1.-), 1 protein
- Monomethylxanthine methyltransferase 1 (EC 2.1.1.159), 1 protein: 7-methylxanthine + S-adenosyl-L-methionine = theobromine + S-adenosyl-L-homocysteine + H(+)
- Xanthosine methyltransferase 2 (EC 2.1.1.158), 1 protein: xanthosine + S-adenosyl-L-methionine = 7-methylxanthosine + S-adenosyl-L-homocysteine
- Nonribosomal peptide synthetase dtpA (EC 6.3.2.-), 1 protein
- N-methyltransferase dtpB (EC 2.1.1.-), 1 protein
- Cytochrome P450 monooxygenase dtpC (EC 1.-.-.-), 1 protein
- Echilunin cytochrome P450 monooxygenase (EC 1.-.-.-), 1 protein: preechinulin + reduced [NADPH--hemoprotein reductase] + O2 = neoechinulin A + oxidized [NADPH--hemoprotein reductase] + 2 H2O + H(+)
- Nonribosomal peptide synthetase echPS (EC 6.3.2.-), 1 protein: L-tryptophan + L-alanine + 2 ATP = cyclo(L-tryptophyl-L-alanyl) + 2 ADP + 2 phosphate + 2 H(+)
- Nonribosomal peptide synthetase fmqA (EC 6.3.2.-), 1 protein
- FAD-dependent monooxygenase fmqB (EC 1.-.-.-), 1 protein
- Nonribosomal peptide synthetase fmqC (EC 6.3.2.-), 1 protein
- FAD-linked oxidoreductase fmqD (EC 1.-.-.-), 1 protein
- 7-methylxanthine methyltransferase ICS1 (EC 2.1.1.159), 1 protein: 1,7-dimethylxanthine + S-adenosyl-L-methionine = caffeine + S-adenosyl-L-homocysteine + H(+); theobromine + S-adenosyl-L-methionine = caffeine + S-adenosyl-L-homocysteine + H(+); 7-methylxanthine + S-adenosyl-L-methionine = theobromine + S-adenosyl-L-homocysteine + H(+)
- Isoflavone reductase homolog IRL (EC 1.3.1.-), 1 protein
- Nonribosomal peptide synthetase lenA (EC 6.3.2.-), 1 protein
- Phenylalanine ammonia-lyase lenB (EC 4.3.1.24), 1 protein: L-phenylalanine = (E)-cinnamate + NH4(+)
- Cytochrome P450 monooxygenase lenC (EC 1.-.-.-), 1 protein
- Aspartate kinase-like protein lolA1, 1 protein
- Aspartate kinase-like protein lolA2, 1 protein
- Sulfhydrylase-like protein lolC1 (EC 2.5.1.-), 1 protein
- Sulfhydrylase-like protein lolC2 (EC 2.5.1.-), 1 protein
- Amino acid decarboxylase lolD1 (EC 4.1.1.-), 1 protein
- Amino acid decarboxylase lolD2 (EC 4.1.1.-), 1 protein
- Dioxygenase lolE1 (EC 1.14.11.-), 1 protein
- Dioxygenase lolE2 (EC 1.14.11.-), 1 protein
- FAD-binding monooxygenase lolF1 (EC 1.14.13.-), 1 protein
- FAD-binding monooxygenase lolF2 (EC 1.14.13.-), 1 protein
- 2-oxoglutarate-dependent dioxygenase lolO1 (EC 1.14.-.-), 1 protein
- 2-oxoglutarate-dependent dioxygenase lolO2 (EC 1.14.-.-), 1 protein
- Cytochrome P450 monooxygenase lolP1 (EC 1.-.-.-), 1 protein
- L-cysteine desulfhydrase-like protein lolT1 (EC 4.4.1.-), 1 protein
- L-cysteine desulfhydrase-like protein lolT2 (EC 4.4.1.-), 1 protein
- Flavin-dependent halogenase malA (EC 1.14.-.-), 1 protein: (+)-premalbrancheamide + 2 FADH2 + 2 chloride + 2 O2 = (+)-malbrancheamide + 2 FAD + 4 H2O; (+)-premalbrancheamide + FADH2 + chloride + O2 = (+)-malbrancheamide B + FAD + 2 H2O; (+)-premalbrancheamide + FADH2 + chloride + O2 = (+)-isomalbrancheamide B + FAD + 2 H2O; (+)-malbrancheamide B + FADH2 + chloride + O2 = (+)-malbrancheamide + FAD + 2 H2O; (+)-isomalbrancheamide B + FADH2 + chloride + O2 = (+)-malbrancheamide + FAD + 2 H2O; (+)-premalbrancheamide + bromide + FADH2 + O2 = (+)-malbrancheamide C + FAD + 2 H2O; (+)-premalbrancheamide + bromide + FADH2 + O2 = (+)-isomalbrancheamide C + FAD + 2 H2O; (+)-malbrancheamide B + bromide + FADH2 + O2 = (+)-malbrancheamide D + FAD + 2 H2O; (+)-isomalbrancheamide B + bromide + FADH2 + O2 = (+)-isomalbrancheamide D + FAD + 2 H2O
- Short-chain dehydrogenase/reductase malC (EC 1.1.-.-), 1 protein: 1-hydroxy-3-{[2-(1,1-dimethylallyl)-indol-3-yl]methyl}-6H,7H,8H-5lambda(5)-pyrrolo[1,2-a]pyrazine + NADPH + H(+) = 1-hydroxy-3-{[2-(1,1-dimethylallyl)-indol-3-yl]methyl}-4H,6H,7H,8H-pyrrolo[1,2-a]pyrazine + NADP(+); 1-hydroxy-3-{[2-(1,1-dimethylallyl)-indol-3-yl]methyl}-4H,6H,7H,8H-pyrrolo[1,2-a]pyrazine = (+)-premalbrancheamide
- Prenyltransferase malE (EC 2.5.1.-), 1 protein: (S)-3-(indol-3-ylmethyl)-6,7,8,8a-tetrahydropyrrolo[1,2-a]pyrazin-1-one + dimethylallyl diphosphate = (S)-3-{[2-(1,1-dimethylallyl)-indol-3-yl]methyl}-6,7,8,8a-tetrahydropyrrolo[1,2-a]pyrazin-1-one + diphosphate; 1-hydroxy-3-(indol-3-ylmethyl)-6H,7H,8H-5lambda(5)-pyrrolo[1,2-a]pyrazine + dimethylallyl diphosphate = 1-hydroxy-3-{[2-(1,1-dimethylallyl)-indol-3-yl]methyl}-6H,7H,8H-5lambda(5)-pyrrolo[1,2-a]pyrazine + diphosphate
- Sinalpyl alcohol oxidase Nec3 (EC 1.1.3.-), 1 protein: (E)-sinapyl alcohol + O2 = (E)-sinapaldehyde + H2O2
- Notoamide E oxidase notB (EC 1.14.12.-), 1 protein: notoamide E + NADPH + O2 + H(+) = notoamide C + NADP(+) + H2O; notoamide E + NADPH + O2 + H(+) = notoamide D + NADP(+) + H2O
- 6-Hydroxy-7-prenyldeoxybrevianamide E synthase notC (EC 2.5.1.-), 1 protein: 6-hydroxydeoxybrevianamide E + dimethylallyl diphosphate = notoamide S + diphosphate
- FAD-linked oxidoreductase notD (EC 1.-.-.-), 1 protein
- Nonribisomal peptide synthetase notE (EC 6.3.1.-), 1 protein: L-proline + L-tryptophan + 2 ATP = brevianamide F + 2 AMP + 2 diphosphate + 2 H(+)
- Deoxybrevianamide E synthase notF (EC 2.5.1.109), 1 protein: brevianamide F + dimethylallyl diphosphate = deoxybrevianamide E + diphosphate
- Cytochrome P450 monooxygenase notG (EC 1.-.-.-), 1 protein
- Cytochrome P450 monooxygenase notH (EC 1.-.-.-), 1 protein
- FAD-dependent monooxygenase notI (EC 1.-.-.-), 1 protein
- Deoxybrevianamide E synthase (EC 2.5.1.109), 1 protein: brevianamide F + dimethylallyl diphosphate = deoxybrevianamide E + diphosphate
- Notoamide E oxidase notB' (EC 1.14.13.-), 1 protein: notoamide E + NADPH + O2 + H(+) = notoamide C + NADP(+) + H2O; notoamide E + NADPH + O2 + H(+) = notoamide D + NADP(+) + H2O
- 6-Hydroxy-7-prenyldeoxybrevianamide E synthase notC' (EC 2.5.1.-), 1 protein: 6-hydroxydeoxybrevianamide E + dimethylallyl diphosphate = notoamide S + diphosphate
- FAD-linked oxidoreductase notD' (EC 1.-.-.-), 1 protein
- Nonribisomal peptide synthetase notE' (EC 6.3.1.-), 1 protein: L-proline + L-tryptophan + 2 ATP = brevianamide F + 2 AMP + 2 diphosphate + 2 H(+)
- Cytochrome P450 monooxygenase notG' (EC 1.-.-.-), 1 protein
- Cytochrome P450 monooxygenase notH' (EC 1.-.-.-), 1 protein
- FAD-dependent monooxygenase notI' (EC 1.-.-.-), 1 protein
- Nonribosomal peptide synthetase rstn8 (EC 6.3.2.-), 1 protein: 2 L-tryptophan = cyclo(L-Trp-L-Trp) + 2 H2O
- FAD-dependent monooxygenase okaB (EC 1.14.99.-), 1 protein: cyclo(N(8)-(alpha,alpha-dimethylallyl)-L-Trp-6a-(alpha,alpha-dimethylallyl)-L-Trp) + AH2 + O2 = okaramine C + A + H2O
- Prenyltransferase okaC (EC 2.5.1.-), 1 protein: cyclo(L-Trp-L-Trp) + 2 dimethylallyl diphosphate = cyclo(N(8)-(alpha,alpha-dimethylallyl)-L-Trp-6a-(alpha,alpha-dimethylallyl)-L-Trp) + 2 diphosphate
- Cytochrome P450 monooxygenase okaD (EC 1.14.99.-), 1 protein: okaramine C + 2 reduced [NADPH--hemoprotein reductase] + 2 O2 = okaramine A + 2 oxidized [NADPH--hemoprotein reductase] + 4 H2O + 2 H(+)
- Iron/alpha-ketoglutarate-dependent dioxygenase okaE (EC 1.14.20.-), 1 protein: okaramine A + 2-oxoglutarate + AH2 + O2 = 12-deshydroxyl okaramine E + succinate + A + CO2 + H2O; 12-deshydroxyl okaramine E + 2-oxoglutarate + O2 = okaramine E + succinate + CO2; okaramine A + 2-oxoglutarate + O2 = okaramine E + succinate + CO2
- O-methyltransferase okaF (EC 2.1.1.-), 1 protein: 3-desmethyl okaramine B + S-adenosyl-L-methionine = okaramine B + S-adenosyl-L-homocysteine + H(+)
- Cytochrome P450 monooxygenase okaG (EC 1.14.14.-), 1 protein: 12-deshydroxyl okaramine E + 2 reduced [NADPH--hemoprotein reductase] + 2 O2 = 3-desmethyl okaramine B + 2 oxidized [NADPH--hemoprotein reductase] + 2 H2O + 2 H(+)
- 7-methylxanthine methyltransferase PCS1 (EC 2.1.1.159), 1 protein: 1,7-dimethylxanthine + S-adenosyl-L-methionine = caffeine + S-adenosyl-L-homocysteine + H(+); 7-methylxanthine + S-adenosyl-L-methionine = theobromine + S-adenosyl-L-homocysteine + H(+)
- Monooxygenase penA (EC 1.-.-.-), 1 protein
- Cytochrome P450 monooxygenase penB (EC 1.-.-.-), 1 protein
- O-methyltransferase penC (EC 2.1.1.-), 1 protein
- Short chain dehydrogenase penD (EC 1.1.1.-), 1 protein: yaequinolone D + NADPH + H(+) = penigequinolone A + NADP(+) + H2O; yaequinolone D + NADPH + H(+) = penigequinolone B + NADP(+) + H2O
- FAD-dependent monooxygenase penE (EC 1.-.-.-), 1 protein: [(1'E)-3'-hydroxy-3',7'-dimethylocta-1',6'-dien-1'-yl]-quinolinone B + NADPH + O2 + H(+) = [(1'E)-5'-(3',3'-dimethyloxiran-2'-yl)-3'-hydroxy-3'-methylpent-1'-en-1'-yl]-quinolinone B + NADP(+) + H2O
- Quinolone epoxide rearrangement protein penF (EC 4.2.1.-), 1 protein: [(1'E)-5'-(3',3'-dimethyloxiran-2'-yl)-3'-hydroxy-3'-methylpent-1'-en-1'-yl]-quinolinone B = yaequinolone D
- Prenyltransferase penG (EC 2.5.1.-), 1 protein: yaequinolone E + dimethylallyl diphosphate + H2O = [(1'E)-3'-hydroxy-3',7'-dimethylocta-1',6'-dien-1'-yl]-quinolinone B + diphosphate
- FAD-linked oxidoreductase penH (EC 1.1.99.-), 1 protein: peniprequinolone + A = yaequinolone E + AH2
- Prenyltransferase penI (EC 2.5.1.-), 1 protein: quinolinone B + dimethylallyl diphosphate = peniprequinolone + diphosphate
- Epoxide hydrolase penJ (EC 3.-.-.-), 1 protein: [(1'E)-5'-(3',3'-dimethyloxiran-2'-yl)-3'-hydroxy-3'-methylpent-1'-en-1'-yl]-quinolinone B = yaequinolone C
- O-methyltransferase penK (EC 2.1.1.-), 1 protein
- Cyclopenase penL (EC 4.1.99.-), 1 protein: (-)-cyclopenine = viridicatin + methyl isocyanate + H(+); (-)-4'-methoxycyclopenine = 4'-methoxyviridicatin + methyl isocyanate + H(+)
- Iron/alpha-ketoglutarate-dependent dioxygenase penM (EC 1.14.11.-), 1 protein: (-)-cyclopeptine + 2-oxoglutarate + O2 = (Z)-dehydrocyclopeptine + succinate + CO2 + H2O; (Z)-dehydrocyclopeptine + 2-oxoglutarate + O2 = (-)-cyclopenine + succinate + CO2; (-)-4'-methoxycyclopeptine + 2-oxoglutarate + O2 = (Z)-4'-methoxydehydrocyclopeptine + succinate + CO2 + H2O; (Z)-4'-methoxydehydrocyclopeptine + 2-oxoglutarate + O2 = (-)-4'-methoxycyclopenine + succinate + CO2
- Nonribosomal peptide synthetase penN (EC 6.3.2.-, 6.3.2.40), 1 protein: O-methyl-L-tyrosine + anthranilate + S-adenosyl-L-methionine + 2 ATP = (-)-4'-methoxycyclopeptine + 2 AMP + S-adenosyl-L-homocysteine + 2 diphosphate + 2 H(+); anthranilate + L-phenylalanine + S-adenosyl-L-methionine + 2 ATP = cyclopeptine + 2 AMP + S-adenosyl-L-homocysteine + 2 diphosphate + 2 H(+)
- Prenyltransferase phqA (EC 2.5.1.-), 1 protein
- Nonribisomal peptide synthetase phqB (EC 1.-.-.-, 6.3.1.-), 1 protein
- 2-oxoglutarate-dependent dioxygenase phqC (EC 1.14.11.-), 1 protein
- Pyrroline-5-carboxylate reductase (EC 1.5.1.2), 1 protein: L-proline + NADP(+) = (S)-1-pyrroline-5-carboxylate + NADPH + 2 H(+); L-proline + NAD(+) = (S)-1-pyrroline-5-carboxylate + NADH + 2 H(+)
- Short-chain dehydrogenase/reductase phqE (EC 1.1.-.-), 1 protein
- NmrA-like family domain-containing oxidoreductase phqG (EC 1.-.-.-), 1 protein
- FAD-linked oxidoreductase phqH (EC 1.-.-.-), 1 protein
- Prenyltransferase phqI (EC 2.5.1.-), 1 protein
- Prenyltransferase phqJ (EC 2.5.1.-), 1 protein
- FAD-dependent monooxygenase phqK (EC 1.-.-.-), 1 protein
- Cytochrome P450 monooxygenase phqL (EC 1.-.-.-), 1 protein
- Cytochrome P450 monooxygenase phqM (EC 1.-.-.-), 1 protein
- Methyltransferase phqN (EC 2.1.1.-), 1 protein
- Cytochrome P450 monooxygenase phqO (EC 1.-.-.-), 1 protein
- 4'-demethylrebeccamycin synthase (EC 4.3.3.5), 1 protein: 4'-demethylrebeccamycin + H2O = dichloroarcyriaflavin A + beta-D-glucose
- Nonribosomal peptide synthase roqA (EC 2.3.2.-), 1 protein
- Roquefortine prenyltransferase roqD (EC 2.5.1.-), 1 protein
- FAD-dependent monooxygenase roqM (EC 1.-.-.-), 1 protein
- Glandicoline B O-methyltransferase roqN (EC 3.1.1.-), 1 protein: glandicoline B + S-adenosyl-L-methionine = meleagrin + S-adenosyl-L-homocysteine + H(+)
- Cytochrome P450 monooxygenase roqO (EC 1.-.-.-), 1 protein
- Cytochrome P450 monooxygenase roqR (EC 1.-.-.-), 1 protein
- Caffeine synthase 3 (EC 2.1.1.160), 1 protein: theobromine + S-adenosyl-L-methionine = caffeine + S-adenosyl-L-homocysteine + H(+); 7-methylxanthine + S-adenosyl-L-methionine = theobromine + S-adenosyl-L-homocysteine + H(+)
- Probable caffeine synthase 2 (EC 2.1.1.160), 1 protein: 7-methylxanthine + S-adenosyl-L-methionine = theobromine + S-adenosyl-L-homocysteine + H(+); theobromine + S-adenosyl-L-methionine = caffeine + S-adenosyl-L-homocysteine + H(+); 1,7-dimethylxanthine + S-adenosyl-L-methionine = caffeine + S-adenosyl-L-homocysteine + H(+)
- Probable caffeine synthase 5 (EC 2.1.1.-), 1 protein
- (S)-tetrahydroprotoberberine N-methyltransferase 1 (EC 2.1.1.-), 1 protein: (S)-stylopine + S-adenosyl-L-methionine = (S)-cis-N-methylstylopine + S-adenosyl-L-homocysteine; (S)-tetrahydropalmatine + S-adenosyl-L-methionine = (S)-cis-N-methyltetrahydropalmatine + S-adenosyl-L-homocysteine
- Probable (S)-tetrahydroprotoberberine N-methyltransferase 2 (EC 2.1.1.-), 1 protein: (S)-stylopine + S-adenosyl-L-methionine = (S)-cis-N-methylstylopine + S-adenosyl-L-homocysteine; (S)-tetrahydropalmatine + S-adenosyl-L-methionine = (S)-cis-N-methyltetrahydropalmatine + S-adenosyl-L-homocysteine
